Pathway figure: Model of the role of MYB15 in cold stress signaling
Paper: Phosphorylation of the transcriptional repressor MYB15 by mitogen-activated protein kinase 6 is required for freezing tolerance in Arabidopsis. Sun Ho Kim, et al. Nucleic Acids Res. 2017 Jun 20;45(11):6613-6627. PMC5499865, F10
Automatic matches of the figure's words to Homo sapiens gene names (unchecked): CCR1, ICE1

Caption: Model of the role of MYB15 in cold stress signaling. Under normal conditions, ICE1 is ubiquitinated by HOS1 and degraded by the 26S-proteasome pathway, whereas MYB15 binds to an MYBRE on the promoters of CBF genes to inhibit their transcription. In response to cold stress, MYB15 is phosphorylated by cold-activated MPK6 and released from the CBF gene promoters. ICE1 is stabilized by SIZ1-mediated sumoylation and sumoylated ICE1 binds to an MYCRE on the CBF promoters, leading to their increased expression and increased freezing tolerance. CBFs, C-repeat binding factors (an AP2-type transcription factors); MYBRE, MYB transcription factor recognition element; MYCRE, MYC transcription factor recognition element; P, phosphorylation; S, sumoylation; U, ubiquitination.
